aluminum oxide hydroxide
Homo sapiens, Comparative Toxicogenomics Database, MeSH C069471

Effects on cell and tissue processes:
- aluminum oxide hydroxide results in decreased ATP biosynthetic process, in HEK293 Cells (PMID 26437923)
- aluminum oxide hydroxide results in decreased ATP biosynthetic process, in Lung, Epithelial Cells, Cell Line (PMID 26437923)
- aluminum oxide hydroxide results in increased cell death, in Liver, Cell Line (PMID 26437923)
- aluminum oxide hydroxide results in increased cell death, in HEK293 Cells, Cell Line (PMID 26437923)
- aluminum oxide hydroxide results in increased cell death, in Lung, Epithelial Cells, Cell Line (PMID 26437923)
- aluminum oxide hydroxide results in increased cell death, in Keratinocytes, Cell Line, Transformed (PMID 26437923)
- aluminum oxide hydroxide results in increased cell death, in Brain, Cell Line, Tumor (PMID 26437923)
- aluminum oxide hydroxide results in decreased cell population proliferation, in Liver, Cell Line, Tumor (PMID 26437923)
- aluminum oxide hydroxide results in decreased cell population proliferation, in HEK293 Cells (PMID 26437923)
- aluminum oxide hydroxide results in decreased cell population proliferation, in Lung, Epithelial Cells, Cell Line (PMID 26437923)
- aluminum oxide hydroxide results in decreased cell population proliferation, in Keratinocytes, Cell Line, Transformed (PMID 26437923)
- aluminum oxide hydroxide results in decreased cell population proliferation, in Brain, Cell Line, Tumor (PMID 26437923)
